# Ribosylnicotinamide kinase (MGC83711 protein, nmrk1, UniProt Q6NRL9)

Organism: not recorded

## Reactions catalysed
Adenosine triphosphate + Nicotinamide riboside => Adenosine diphosphate + Nicotinamide ribotide